Organism: Bacillus subtilis 168
Source: SubtiWiki functional category

Genes and their functions:
- aroA (BSU_29750): biosynthesis of aromatic amino acids
- cotG (BSU_36070): control of spore permeability, resistance of the spore
- cpgA (BSU_15780): ribosome assembly, coordination of peptidoglycan deposition in the cell wall, metabolite proofreading
- drm (BSU_23500): utilization of deoxyribose
- eno (BSU_33900): enzyme in glycolysis/ gluconeogenesis
- fbaA (BSU_37120): enzyme in glycolysis/ gluconeogenesis
- fusA (BSU_01120): translation
- glmR (BSU_34760): regulation of carbon partitioning between central metabolism and peptidoglycan biosynthesis, localization of PBP1
- gndA (BSU_23860): pentose phosphate pathway
- gpsB (BSU_22180): cell division, cell elongation, spatiotemporal control of penicillin‐binding protein activity
- hbs (BSU_22790): DNA packaging, regulation of nucleoid compaction, required for the initiation of DNA replication
- ltaS (BSU_07710): biosynthesis of lipoteichoic acid
- ndk (BSU_22730): maintainance of an equilibrium between the concentrations of different nucleoside triphosphates
- oppA (BSU_11430): initiation of sporulation, competence development
- pgi (BSU_31350): enzyme in glycolysis / gluconeogenesis
- pgk (BSU_33930): enzyme in glycolysis/ gluconeogenesis
- prkC (BSU_15770): regulation of growth and germination in response to muropeptides and Lipid II
- prkD (BSU_02030): unknown
- rsbR (BSU_04670): control of sigB activity
- rsbRB (BSU_13200): control of sigB activity
- rsbRC (BSU_19450): control of SigB activity
- rsbRD (BSU_24760): control of sigB activity
- sodA (BSU_25020): detoxification of oxygen radicals
- ssdC (BSU_04630): assembly of the spore cortex
- tyrZ (BSU_38460): translation
- yabA (BSU_00330): positioning of dnaA
- yezB (BSU_07180): possible stressosome protein

Category: Phosphorylation on a Thr residue

Parent categories: Groups of genes > Phosphoproteins
